GMP biosynthesis via salvage pathway in Brucella canis (strain ATCC 23365 / NCTC 10854 / RM-666)

Class: Purine metabolism

Sub-pathway: GMP from guanine
Step 1 of 1: Xanthine-guanine phosphoribosyltransferase, gene gpt (BCAN_A1060), UniProt A9MB59, EC 2.4.2.-, 2.4.2.22
  guanine + 5-phospho-alpha-D-ribose 1-diphosphate => GMP + diphosphate [RHEA:25424]
  xanthine + 5-phospho-alpha-D-ribose 1-diphosphate => XMP + diphosphate [RHEA:10800]
  hypoxanthine + 5-phospho-alpha-D-ribose 1-diphosphate => IMP + diphosphate [RHEA:17973]
  Cofactors: Mg(2+)
  Location: Cell inner membrane; Peripheral membrane protein
  Evidence for the pathway: by sequence model
